RHEA:39775: (5Z,8Z,11Z,14Z,17Z)-eicosapentaenoate + reduced [NADPH--hemoprotein reductase] + O2 = 17,18-epoxy-(5Z,8Z,11Z,14Z)-eicosatetraenoate + oxidized [NADPH--hemoprotein reductase] + H2O + H(+)

Left side:
- (5Z,8Z,11Z,14Z,17Z)-eicosapentaenoate [all-cis-5,8,11,14,17-icosapentaenoate]: CHEBI:58562; formula C20H29O2, charge -1; SMILES CC/C=C\C/C=C\C/C=C\C/C=C\C/C=C\CCCC(=O)[O-]
- reduced [NADPH--hemoprotein reductase]: GENERIC:11964; reactive part FMNH2 (CHEBI:57618)
- O2 [dioxygen]: CHEBI:15379; formula O2, charge 0; SMILES O=O
Right side:
- 17,18-epoxy-(5Z,8Z,11Z,14Z)-eicosatetraenoate [17,18-EETeTr(1−)]: CHEBI:76633; formula C20H29O3, charge -1; SMILES CCC1OC1C/C=C\C/C=C\C/C=C\C/C=C\CCCC(=O)[O-]
- oxidized [NADPH--hemoprotein reductase]: GENERIC:11965; reactive part FMN (CHEBI:58210)
- H2O [water]: CHEBI:15377; formula H2O, charge 0; SMILES O
- H(+) [hydron]: CHEBI:15378; formula H, charge 1; SMILES [H+]
Reaction SMILES (left to right): CC/C=C\C/C=C\C/C=C\C/C=C\C/C=C\CCCC(=O)[O-].CC1=C(C)C=C2C(=C1)NC1=C(NC(=O)NC1=O)N2C[C@H](O)[C@H](O)[C@H](O)COP(=O)([O-])[O-].O=O>>CCC1OC1C/C=C\C/C=C\C/C=C\C/C=C\CCCC(=O)[O-].CC1=C(C)C=C2C(=C1)/N=C1/C(=O)[N-]C(=O)N=C1N2C[C@H](O)[C@H](O)[C@H](O)COP(=O)([O-])[O-].[H]O[H].[H+]
Status: approved, chemically balanced.

Literature: PMID:17112342
